Reaction class: C1b-C1b:N1b+*-*+O1a:C1b-C1b
KEGG reaction class RC02548 (atom-type changes at the reaction centre, the different atoms and the matched atoms)

[Substrate-product pairs]
  4-(Nitrosoamino)-1-(3-pyridinyl)-1-butanone / 4-Hydroxy-1-(3-pyridinyl)-1-butanone
  alpha-[3-(Nitrosoamino)propyl]-3-pyridinemethanol / 1-(3-Pyridinyl)-1,4-butanediol

[Reactions]
  4-(Nitrosoamino)-1-(3-pyridinyl)-1-butanone + H2O <=> 4-Hydroxy-1-(3-pyridinyl)-1-butanone + Nitrogen + H2O (R09435)
  alpha-[3-(Nitrosoamino)propyl]-3-pyridinemethanol + H2O <=> 1-(3-Pyridinyl)-1,4-butanediol + Nitrogen + H2O (R09436)

[Pathways]
  Metabolism of xenobiotics by cytochrome P450 (rn00980)
